One subsystem of Recon 2, a genome-scale metabolic model of Homo sapiens, version 2.04: 14 reactions and 8 genes.

1. 5-Aminolevulinate mitochondrial transport
   5-Amino-4-oxopentanoate [cytosol] ⇌ 5-Amino-4-oxopentanoate [mitochondrion]
   Evidence: PMID 10558864
   Note: NCD. Delta-aminolevulinic acid is produced in mitochondria then converted to PBG in the cytoplasm.  Could not find anything on the transporter itself.

2. Fe(III) reduction (ascorbate)
   L-ascorbate + 2 Fe3+ → proton + dehydroascorbide(1-) + 2 Fe2+  (extracellular space)
   Genes: CYBRD1
   Evidence: PMID 11230685, 12755454
   Note: stoichiometry unknown; inferred from EC1.16.1.7 NCD

3. porphobilinogen synthase, EC 4.2.1.24
   2 5-Amino-4-oxopentanoate → 2 Water + proton + Porphobilinogen  (cytosol)
   Genes: (ALAD) or (ALAD)

4. hydroxymethylbilane synthase, EC 4.3.1.8
   Water + 4 Porphobilinogen → 4 Ammonium + Hydroxymethylbilane  (cytosol)
   Genes: HMBS
   Evidence: PMID 2875434

5. uroporphyrinogen-III synthase, EC 4.2.1.75
   Hydroxymethylbilane → Water + Uroporphyrinogen III  (cytosol)
   Genes: UROS
   Evidence: PMID 3174619

6. uroporphyrinogen decarboxylase (uroporphyrinogen III), EC 4.1.1.37
   4 proton + Uroporphyrinogen III → 4 carbon dioxide + Coproporphyrinogen III  (cytosol)
   Genes: UROD
   Evidence: PMID 3015909
   Note: Acts on a number of porphyrinogens, r0606

7. coproporphyrinogen oxidase (O2 required), EC 1.3.3.3
   O2 + 2 proton + Coproporphyrinogen III → 2 Water + 2 carbon dioxide + Protoporphyrinogen IX  (cytosol)
   Genes: CPOX
   Evidence: PMID 8407975

8. protoporphyrinogen IX mitochondrial transport
   Protoporphyrinogen IX [cytosol] ⇌ Protoporphyrinogen IX [mitochondrion]
   Evidence: PMID 14623258
   Note: NCD. Benzodiazepine receptor PBR see also 17168567

9. protoporphyrinogen oxidase, mitochondrial, EC 1.3.3.4
   3 O2 + 2 Protoporphyrinogen IX → 6 Water + 2 Protoporphyrin  (mitochondrion)
   Genes: PPOX
   Evidence: PMID 8771201

10. Ferrochelatase, mitochondrial, EC 4.99.1.1
   Fe2+ + Protoporphyrin → 2 proton + Protoheme  (mitochondrion)
   Genes: (FECH) or (FECH)
   Evidence: PMID 7983009

11. RE3052
   2 proton + Coproporphyrinogen III → Coproporphyrin III  (cytosol)
   Evidence: PMID 11281297 Closed in the default model.

12. RE3053
   2 proton + Uroporphyrinogen III → Uroporphyrin III  (cytosol)
   Evidence: PMID 11281297 Closed in the default model.

13. RE3637
   2 proton + Uroporphyrinogen III → Uroporphyrin I  (cytosol)
   Evidence: PMID 11281297 Closed in the default model.

14. RE3051
   Coproporphyrinogen I ⇌ 6 proton + Coproporphyrin I  (cytosol)
   Evidence: PMID 11281297

Genes: CPOX, FECH, CYBRD1, HMBS, ALAD, PPOX, UROS, UROD

Subsystem: Heme synthesis